TAS2R9: pathway-derived functional interactions
Reactome functional interaction network. Organism: Homo sapiens.

TAS2R9 is functionally linked, without direction, to [same complex, shared input] GNAI1, GNAI2, GNAI3, GNAT3, GNB1, GNG2.
TAS2R9 is inhibited by (-) [inhibition] GPSM1, GPSM3.